Ortholog: accessory colonization factor AcfA
KEGG ortholog K10936
Symbol: acfA

Pathways
Biofilm formation - Vibrio cholerae (map05111)
